# glutamyl-tRNA synthetase
KEGG ortholog K01885
Symbol: EARS, gltX
EC: 6.1.1.17

Reactions catalysed:
- tRNA(Glu) + L-Glutamate + ATP <=> L-Glutamyl-tRNA(Glu) + Diphosphate + AMP (R05578)

Pathways:
- Porphyrin metabolism (map00860)
- Aminoacyl-tRNA biosynthesis (map00970)
- Metabolic pathways (map01100)
- Biosynthesis of secondary metabolites (map01110)
- Microbial metabolism in diverse environments (map01120)
- Biosynthesis of cofactors (map01240)

Modules:
- Heme biosynthesis, plants and bacteria, glutamate => heme (M00121)

Diseases:
- Combined oxidative phosphorylation deficiency (H00891)

Functional classification:
- KEGG Orthology (KO) > Brite Hierarchies > Protein families: metabolism > Amino acid related enzymes
- KEGG Orthology (KO) > Brite Hierarchies > Protein families: genetic information processing > Transfer RNA biogenesis
- KEGG Orthology (KO) > Brite Hierarchies > Protein families: signaling and cellular processes > Prokaryotic defense system
- Enzymes > 6. Ligases > 6.1  Forming carbon-oxygen bonds > 6.1.1  Ligases forming aminoacyl-tRNA and related compounds > 6.1.1.17  glutamate---tRNA ligase
- Amino acid related enzymes > Aminoacyl-tRNA synthetase > Class I (A)
- Transfer RNA biogenesis > Eukaryotic type > Aminoacyl-tRNA synthetases (AARSs) > Multi-aminoacyl-tRNA synthetase complex (MSC)
- Transfer RNA biogenesis > Prokaryotic type > Aminoacyl-tRNA synthetases (AARSs) > Other AARSs
- Prokaryotic defense system > Toxin-antitoxin system (TA system) > Type II TA system > Type II TA system related factors
- Aminoacyl-tRNA synthetases [br01613.html] > Aminoacyl-tRNA synthetases in prokaryotes and eukaryotes

Genes in model organisms:
- Homo sapiens (human): EARS2
- Mus musculus (house mouse): Ears2
- Drosophila melanogaster (fruit fly): GluRS-m
- Caenorhabditis elegans (nematode): ears-2, ears-1
- Saccharomyces cerevisiae (budding yeast): GUS1, MSE1
- Arabidopsis thaliana (thale cress): AT5G26710, ERS
- Escherichia coli K-12 MG1655: gltX
- Rattus norvegicus (rat): Ears2, Ears2l1
- Danio rerio (zebrafish): ears2
- Schizosaccharomyces pombe (fission yeast): gus1, mse1
- Oryza sativa japonica (Japanese rice): 4325167, 4328118, 4348464
- Mycobacterium tuberculosis H37Rv: gltS
- Pseudomonas aeruginosa PAO1: gltX
- Synechocystis sp. PCC 6803: gltX

Cross-references:
- COG: COG0008
- GO: 0004818

References:
- Breton R et al. Glutamyl-tRNA synthetase of Escherichia coli. Isolation and primary structure of the gltX gene and homology with other aminoacyl-tRNA synthetases. J Biol Chem 261:10610-7 (1986) PMID:3015933
- Nunez H et al. In vivo formation of glutamyl-tRNA(Gln) in Escherichia coli by heterologous glutamyl-tRNA synthetases. FEBS Lett 557:133-5 (2004) doi:10.1016/S0014-5793(03)01460-1
- Park SG et al. Aminoacyl tRNA synthetases and their connections to disease. Proc Natl Acad Sci U S A 105:11043-9 (2008) doi:10.1073/pnas.0802862105
